Pathway: 1-deoxy-D-xylulose 5-phosphate biosynthesis
Organism: Gillisella ampelina (strain ATCC BAA-846 / DSM 112012 / S4) (Agrobacterium vitis)

Class: Metabolic intermediate biosynthesis

Sub-pathway: 1-deoxy-D-xylulose 5-phosphate from D-glyceraldehyde 3-phosphate and pyruvate
Step 1 of 1: 1-deoxy-D-xylulose-5-phosphate synthase, gene dxs (Avi_0997), UniProt B9JSL2, EC 2.2.1.7
  D-glyceraldehyde 3-phosphate + pyruvate + H(+) = 1-deoxy-D-xylulose 5-phosphate + CO2 [RHEA:12605]
  Cofactors: Mg(2+), thiamine diphosphate
  Evidence for the pathway: by sequence model
